imipramine N-oxide
Homo sapiens, Comparative Toxicogenomics Database, MeSH C002921

Interactions in context:
- CYP1A2 protein results in increased abundance of imipramine N-oxide (PMID 27320963)
- CYP2B6 protein results in increased abundance of imipramine N-oxide (PMID 27320963)
- CYP2C19 protein results in increased abundance of imipramine N-oxide (PMID 27320963)
- CYP2D6 protein results in increased abundance of imipramine N-oxide (PMID 27320963)
- FMO3 protein results in increased abundance of imipramine N-oxide (PMID 27320963)
